# 17beta-Acetyl-1,2,3,4,6alpha,7alpha,10,12,13,14alpha,16,17-dodecahydro-3beta-hydroxy-10beta,13beta-dimethyl-5beta,8beta-etheno-15H-cyclopenta[a]phenanthrene-6,7-dicarboxylic anhydride acetate
KEGG compound C15461

## Properties
* Formula: C27H32O6
* Exact mass: 452.2199
* Mol weight: 452.5394

## Cross-references
* CAS: 25495-42-5
* PubChem: 17396458
* ChEBI: 79958
* NIKKAJI: J2.794.494I
